One subsystem of Parageobacillus thermoglucosidasius NCIMB 11955 genome-scale model (BioModels BIOMD0000001084), a genome-scale metabolic model of Parageobacillus thermoglucosidasius: 3 reactions and 4 genes.

1. O-phospho-L-homoserine phosphate-lyase (adding water, EC 4.2.3.1
   H2O + O-Phospho-L-homoserine -> L-Threonine + H+ + Orthophosphate  (cytosol)
   Genes: RTMO03252 or RTMO03096

2. D-ribulose 5-phosphate,D-glyceraldehyde 3-phosphate pyridoxal 5-phosphate-lyase, EC 4.3.3.6
   Glyceraldehyde 3-phosphate + D-Ribulose 5-phosphate + L-Glutamine -> Pyridoxal phosphate + 3 H2O + L-Glutamate + H+ + Orthophosphate  (cytosol)
   Genes: RTMO02907

3. 3-Phosphoserine:2-oxoglutarate aminotransferase, EC 2.6.1.52
   L-Glutamate + 3-Phosphonooxypyruvate -> 2-Oxoglutarate + phosphoserine  (cytosol)
   Genes: RTMO04186

Genes: RTMO03252, RTMO03096, RTMO04186, RTMO02907

Subsystem: 00750 - Vitamin B6 metabolism